MNXR196066: 7-methylxanthosine synthase

Reaction: S-adenosyl-L-homocysteine (MNXM1102167) + 7-methylxanthosine (MNXM2341) = xanthosine (MNXM1103769) + (S)-S-adenosyl-L-methionine (MNXM1363766)
Mass and charge balanced.
Compounds:
- S-adenosyl-L-homocysteine (MNXM1102167; chebi:57856), C14H20N6O5S, charge 0, SMILES NC1=NC=NC2=C1N=CN2[C@@H]1O[C@H](CSCC[C@H]([NH3+])C(=O)[O-])[C@@H](O)[C@H]1O
- 7-methylxanthosine (MNXM2341; chebi:49310), C11H15N4O6, charge 1, SMILES C[N+]1=CN([C@@H]2O[C@H](CO)[C@@H](O)[C@H]2O)C2=C1C(=O)NC(=O)N2
- xanthosine (MNXM1103769; chebi:18107), C10H12N4O6, charge 0, SMILES O=C1NC(=O)C2=C(N1)N([C@@H]1O[C@H](CO)[C@@H](O)[C@H]1O)C=N2
- (S)-S-adenosyl-L-methionine (MNXM1363766; chebi:142094), C15H23N6O5S, charge 1, SMILES C[S@@+](CC[C@H]([NH3+])C(=O)[O-])C[C@H]1O[C@@H](N2C=NC3=C2N=CN=C3N)[C@H](O)[C@@H]1O
EC numbers: 2.1.1.158 (7-methylxanthosine synthase)

The same reaction in each source database:
- SABIO-RK 15254: S-Adenosyl-L-methionine + Xanthosine = S-Adenosyl-L-homocysteine + 7-Methylxanthosine
